Drug: Samidorphan l-malate (USAN)
KEGG drug D10163

[Properties]
Formula: C21H26N2O4. C4H6O5
Exact mass: 504.2108
Mol weight: 504.53

[Efficacy]
Antidepressant, Opioid receptor antagonist

[Targets]
OPRM1

[Pathways of the targets]
Neuroactive ligand-receptor interaction (hsa04080)

[Class]
Analgesic
DG01586  Opioid receptor antagonist

[Classification]
Drug groups > Analgesic > DG01586  Opioid receptor antagonist > DG01538  Samidorphan
Target-based classification of drugs > G Protein-coupled receptors > Rhodopsin family > Opioid > OPRM1

[Comment]
oral opioid modulator
Treatment of addictive disorders
Chemical structure group: DG01538
Product (mixture): D12117<US>

[Cross-references]
CAS: 1204592-75-5
PubChem: 135626881
LigandBox: D10163
